NCAPD3 (Homo sapiens): relations recorded in Comparative Toxicogenomics Database
Gene-to-gene relations here were derived automatically, often by joining two papers through a shared chemical. They need not mean that one gene acts on the other.

NCAPD3 has its state changed by AQP7 [PMID 11972053, 32406909]; AQP9 [PMID 11972053, 19341753, 32406909]; AS3MT [PMID 28537708, 32406909]; CTSL [PMID 23968587, 32406909]; GSTO1 [PMID 16930657, 32406909]; OGA; PNP [PMID 12928150, 19248796, 32406909]; SLCO1B1 [PMID 16479312, 32406909].
NCAPD3 is affected by (-)-epigallocatechin 3-gallate [PMID 22079256]; 17beta-hydroxy-5alpha-androstan-3-one [PMID 29581250]; 2,3,7,8-tetrachlorodibenzodioxine [PMID 21570461, 22574217]; AM-251 [PMID 16500647]; CGP 52608 [PMID 28238834]; Copper [PMID 20971185]; Dasatinib [PMID 20579391]; FR900359 [PMID 37730182]; Mercury [PMID 19937285]; N(alpha)-methyl-L-tryptophan [PMID 31054353]; aflatoxin B1 [PMID 22100608, 27153756]; all-trans-retinoic acid [PMID 33167477]; arsenite(3-) [PMID 32406909]; bis(2-chloroethyl) sulfide [PMID 25102026]; bisphenol A [PMID 25181051, 29275510]; caffeine [PMID 35688186]; carbamazepine [PMID 25979313]; cisplatin [PMID 21858171]; cobalt dichloride [PMID 19320972]; coumarin [PMID 35688186]; coumestrol [PMID 19167446]; cyclosporin A [PMID 25562108]; dioxygen [PMID 26516004]; doxorubicin [PMID 29803840]; enzyme inhibitor [PMID 23301498].
NCAPD3 is affected by fulvestrant [PMID 31601247]; ivermectin [PMID 32959892]; lead(0) [PMID 28903495]; paracetamol [PMID 22230336, 33387578]; perfluorononanoic acid [PMID 32588087]; piroxicam [PMID 21858171]; potassium chromate [PMID 22079256]; potassium dichromate [PMID 23718831]; propanal [PMID 26079696]; ribonucleotide; rotenone [PMID 29955902]; sodium arsenite [PMID 29361514, 34032870]; sulindac sulfide [PMID 16184548]; sunitinib [PMID 31533062]; temozolomide [PMID 31758290]; valproic acid [PMID 29154799].
NCAPD3 is in a complex with G3BP1; RORA.